Mms19: innate immunity interactions
Curated in InnateDB. Organism: Mus musculus.

- Eed physically associates with Mms19 (physical association). coimmunoprecipitation, stem cell, embryo, PMID 24457600